Regulon: GlcC regulon
Organism: Escherichia coli str. K-12 substr. MG1655
Source: RegPrecise 3
Regulator type: Transcription factor
Regulation mode: activator (repressor)
Size: 7 genes in 2 operons
Method: comparative genomics reconstruction; positions are relative to the first gene's start codon
Biological process: Glycolate utilization
Effector: Glycolate
Regulator family: GntR/Others
Regulator locus tag: b2980
Regulog: GlcC - Enterobacteriales

Regulated operons:
- glcC. Sites: TACCGGTCAGACCATTT at -148 (score 4.4); AATTGGTCCTACCTGTG at -31 (score 5.8). Genes: glcC (b2980): Glycolate utilization operon transcriptional activator GlcC.
- glcD-glcE-glcF-glcG-glcB-glcA. Sites: CACAGGTAGGACCAATT at -236 (score 4); AAATGGTCTGACCGGTA at -119 (score 4.7). Genes: glcD (b2979): Glycolate dehydrogenase (EC 1.1.99.14), subunit GlcD; glcE (b4468): Glycolate dehydrogenase (EC 1.1.99.14), FAD-binding subunit GlcE; glcF (b4467): Glycolate dehydrogenase (EC 1.1.99.14), iron-sulfur subunit GlcF; glcG (b2977): Hypothetical protein GlcG in glycolate utilization operon; glcB (b2976): Malate synthase G (EC 2.3.3.9); glcA (b2975): Glycolate permease.
